Pias1: innate immunity interactions
Curated in InnateDB. Organism: Mus musculus.

Smap2 physically associates with Pias1 (physical association). two hybrid, PMID 18413247